Pathway figure: Ammonia utilization and myostatin inhibition in avian myotubes
Paper: Glutamine synthetase in avian muscle contributes to a positive myogenic response to ammonia compared with mammalian muscle. Rachel Allysa Stern, et al. Am J Physiol Regul Integr Comp Physiol. 2019 Jul 1;317(1):R214-R221. PMC6692751, F1
Possible Homo sapiens genes, matched automatically to the figure's text: NFKB1, NFKB2, REL, RELA, RELB, MSTN

Caption: Mechanism of ammonia utilization and myostatin inhibition in avian myotubes. The present study is designed to determine if ammonia is used by the enzyme glutamine synthetase to produce glutamine (GLN) from glutamate (GLU) in avian myotubes compared with mammalian myotubes. Previous studies have reported that GLN can reduce myostatin (MSTN) expression by inhibition of the NF-κB pathway.
